A KEGG ortholog group

Pathways:
MicroRNAs in cancer (map05206)

Functional classification:
KEGG Orthology (KO) > Brite Hierarchies > Protein families: signaling and cellular processes > Exosome
KEGG Orthology (KO) > Brite Hierarchies > RNA family > Non-coding RNAs
Exosome > Exosomal RNA > Exosomal RNA of breast milk
Non-coding RNAs > Small non-coding RNA > Micro RNA

This ortholog is microRNA 30b.
KEGG ortholog K17111
Symbol: MIR30B

Genes in model organisms:
Homo sapiens (human): MIR30B
Mus musculus (house mouse): Mir30b
Rattus norvegicus (rat): Mir30b
Danio rerio (zebrafish): dre-mir-30b

References:
Zhao H et al. miR-30b regulates migration and invasion of human colorectal cancer via SIX1. Biochem J 460:117-25 (2014) doi:10.1042/BJ20131535
